Ligand: L-161,982 (EP4A)
Type: synthetic organic

Targets:
EP4 receptor [PTGER4] (agonist; pKi 7.6-8.5; human; PMID 11408598)
EP4 receptor [Ptger4] (agonist; pKi 7.5; rat; PMID 11408598)
EP4 receptor [PTGER4] (antagonist, selective; pKi 7.6; human; PMID 11408598, 34239062)